Reaction: Hyocholic acid-6glucuronide, HCA-6G (MNXM1093095) [side 1] = Hyocholic acid-6glucuronide, HCA-6G (MNXM1093095) [side 2]
Mass and charge balanced. Transport between compartments.
Compounds:
- Hyocholic acid-6glucuronide, HCA-6G (MNXM1093095; biggM:hca6g)

The same reaction in each source database:
- BiGG: Hyocholic acid-6glucuronide, HCA-6G [model boundary] = Hyocholic acid-6glucuronide, HCA-6G [cytosol]
- BiGG: Hyocholic acid-6glucuronide, HCA-6G [model boundary] = Hyocholic acid-6glucuronide, HCA-6G [extracellular]
- BiGG: Hyocholic acid-6glucuronide, HCA-6G [endoplasmic reticulum] = Hyocholic acid-6glucuronide, HCA-6G [cytosol]

Names: DM hca6g(c); EX hca6g(e); Glucuronidated Compound Transport (HCA-6G)

Source identifiers: BiGG DM_hca6g_c, BiGG EX_hca6g_e, BiGG HCA6Gtr
MetaNetX MNXR155919
